# LMNB2 mutation
KEGG variant 84823v1, Homo sapiens
Type: Loss of function
Gene: LMNB2  lamin B2

[Variations]
* mutations; OmimVar: 150341

[Networks]
* Cytoskeleton in muscle cells (nt06539)

[Diseases]
* Primary microcephaly (H00269)
* Familial partial lipodystrophy (H00420)
* Progressive myoclonic epilepsy (H00810)

[References]
* Damiano JA et al. Mutation of the nuclear lamin gene LMNB2 in progressive myoclonus epilepsy with early ataxia. Hum Mol Genet 24:4483-90 (2015) doi:10.1093/hmg/ddv171
* Hegele RA et al. Sequencing of the reannotated LMNB2 gene reveals novel mutations in patients with acquired partial lipodystrophy. Am J Hum Genet 79:383-9 (2006) doi:10.1086/505885
* Parry DA et al. Heterozygous lamin B1 and lamin B2 variants cause primary microcephaly and define a novel laminopathy. Genet Med 23:408-414 (2021) doi:10.1038/s41436-020-00980-3
